L-asparagine biosynthesis in Yersinia pseudotuberculosis serotype O:3 (strain YPIII)

Class: Amino-acid biosynthesis

Sub-pathway: L-asparagine from L-aspartate (ammonia route)
Step 1 of 1: Aspartate--ammonia ligase, gene asnA (YPK_4214), UniProt B1JR29, EC 6.3.1.1
  L-aspartate + NH4(+) + ATP = L-asparagine + AMP + diphosphate + H(+) [RHEA:11372]
  Location: Cytoplasm
  Evidence for the pathway: by sequence model
